MMM1 (SGD:S000003929)
GO-CAM causal activity model. Organism: Saccharomyces cerevisiae S288C.

Annotated activities:
- MMM1 has mitochondrion-endoplasmic reticulum membrane tether activity [direct assay: PMID 19556461]
- MMM1 acts in phospholipid transport [genetic interaction, mutant phenotype: PMID 19556461]
- MMM1 acts in mitochondrion organization [mutant phenotype: PMID 8089172]
- MMM1 acts in protein insertion into mitochondrial outer membrane [mutant phenotype: PMID 17410204]
- MMM1 acts in aminophospholipid transport (input phosphatidyl-L-serine) [mutant phenotype: PMID 27469264]
- MMM1 has phospholipid transfer activity; part of intermembrane phospholipid transfer [direct assay, genetic interaction: PMID 42095818]
Other statements:
- MMM1 (contributes to lipid transfer activity) [direct assay: PMID 29279306]
- MMM1 (located in endoplasmic reticulum membrane) [direct assay: PMID 19556461]
- MMM1 (located in mitochondrial outer membrane) [direct assay: PMID 11266455]
- MMM1 (located in mitochondrial outer membrane) [high throughput direct assay: PMID 16407407]
- MMM1 (located in mitochondrion) [high throughput direct assay: PMID 16823961]
- MMM1 (part of ERMES complex) [direct assay: PMID 17410204]
- MMM1 (part of ERMES complex) [direct assay: PMID 19556461]
- MMM1 (part of ERMES complex) [physical interaction: PMID 13679517]